SEED subsystem: Phosphate metabolism

This SS combines different roles, not necessary belonging to one pathway, but related to Phosphorus metabolism. Overview of SS's main functions:

Inorganic polyP is a ubiquitous molecule formed by phosphate (Pi) residues linked by high energy phosphoanhydride bond. PolyP synthesis is catalyzed by a polyphosphate kinase in prokaryotes. PolyP hydrolysis is catalyzed by exo-, endo-polyphosphatases and pyrophosphatases.
(For more details also see:http://www.jbc.org/cgi/content/full/281/3/1516)

Inorganic pyrophosphatase:
Differential regulation of soluble and membrane-bound inorganic pyrophosphatases in the photosynthetic bacterium Rhodospirillum rubrum provides insights into pyrophosphate-based stress bioenergetics: http://jb.asm.org/cgi/content/full/186/16/5418?view=long&pmid=15292143
Three-dimensional structures of mutant forms of E. coli inorganic pyrophosphatase with Asp-->Asn single substitution in positions 42, 65, 70, and 97.:1: (Biochemistry (Mosc). 1998 Jun;63(6):671-84).

Polyphosphate kinase:
Polyphosphate kinase (PPK) catalyzes the reversible transfer of the terminal phosphate of ATP to form a long-chain polyphosphate (polyP).
(References: (http://www.jbc.org/cgi/reprint/267/31/22556?ijkey=a31a41bd99fd23545d01cc668b32dfcd3452070e ;Ahn, K., and Kornberg, A. (1990) J. Biol. Chem. 265, 11734-11739).

Transhydrogenase:
Pentose phosphate pathway and isocitrate dehydrogenase are generally considered to be the major sources of the anabolic reductant NADPH. As one of very few microbes, Escherichia coli contains two transhydrogenase isoforms with unknown physiological function that could potentially transfer electrons directly from NADH to NADP+ and vice versa.Proton-translocating transhydrogenase PntAB is a major source of NADPH in E. coli. During standard aerobic batch growth on glucose, 35-45% of the NADPH that is required for biosynthesis is produced via PntAB, whereas pentose phosphate pathway and isocitrate dehydrogenase contribute 35-45% and 20-25%, respectively. The energy-independent transhydrogenase UdhA (TH2in our this subsystem), in contrast, is essential for growth under metabolic conditions with excess NADPH formation, i.e. growth on acetate or in a phosphoglucose isomerase mutant that catabolized glucose through the pentose phosphate pathway. Thus, both isoforms have divergent physiological functions: energy-dependent reduction of NADP+ with NADH by PntAB and reoxidation of NADPH by UdhA. UdhA is not as common as PntAB ortologs. (For more details see: http://www.jbc.org/cgi/content/full/279/8/6613)

Pho regulon:
The Pho regulon integrates the sensing of environmental inorganic phosphate (Pi) availability with coregulation of gene expression, mediating an adaptive response to Pi limitation. Many aspects of the Pho regulon have been addressed in studies of Escherichia coli; however, it is unclear how transferable this knowledge is to other bacterial systems.
(For more details see:
http://aem.asm.org/cgi/content/full/72/3/1910?view=long&pmid=16517638
http://jb.asm.org/cgi/content/full/187/23/8063?view=long&pmid=16291680)